Regulation of osteogenesis-angiogenesis coupling by HIF and VEGF
Regulation of Osteogenesis-Angiogenesis Coupling by HIFs and VEGF. Ernestina Schipani, et al. J Bone Miner Res. 2009 Aug;24(8):1347-1353. PMC3276346, F1

Regulation of osteogenesis-angiogenesis coupling by HIF and VEGF. Mature osteoblasts located on the bone surface express HIFs and respond to HIF activation, which may be induced in response to low oxygen tensions in the bone and marrow environment. Cell-autonomous effects of HIF may affect bone formation (osteogenesis), but a critical effect of HIF stabilization in mature osteoblasts is the increased accumulation of VEGF. VEGF can act through its receptors (VEGFR) on endothelial cells to induce angiogenesis and thereby indirectly increase the supply of oxygen and nutrients required for osteogenesis. Increased vascularization may also lead to a higher input of putative skeletal stem cells and/or (pre)osteoblasts and to elevated levels of endothelium-derived osteogenic growth factors or anabolic signals. In addition, VEGF can affect osteogenesis through direct interactions with osteoblasts that also express VEGF receptors. Altogether, the HIF–VEGF pathway is likely to be critically important in coupling the processes of angiogenesis and osteogenesis.

Candidate Homo sapiens genes, from OCR of the figure and alias matching: VEGFA, KDR, VEGFD, VEGFB, FLT1, FLT4, VEGFC, PGF
